One subsystem of Haiman2020 - Full Kinase Regulatory Model of Erythrocyte Glycolysis (BioModels MODEL2012150001), a genome-scale metabolic model of an unnamed organism: 2 reactions.

1. hex1-atp binding
   ATP + HEX1 <=> HEX1-atp complex  (cytosol)

2. hex1_G-atp binding
   ATP + HEX1-glc__D complex <=> HEX1-glc__D-atp complex  (cytosol)

Subsystem: HEX1 atp c binding